Automatic matches of the figure's words to Homo sapiens gene names (unchecked): IRS1, PDK1, PTEN, TSC2, TBC1D7, TSC1, RHEB
Automatic matches of the figure's words to Mus musculus gene names (unchecked): Irs1, Pdk1, Pten, Tsc2, Tbc1d7, Tsc1, Rheb

Caption: S6K1 acts as a negative regulator of mTORC1 activity by creating negative feedback loops. mSin1 and Rictor, two components of mTORC2, are required for mTORC2-dependent phosphorylation of Akt at Ser-473. S6K1-mediated phosphorylation of mSin1 at Thr-86 and Thr-398 results in dissociation of mSin1 from mTORC2 thus impairing the overall mTORC2 activity and subsequently diminishing Akt activation level. S6K1 could also regulate mTORC2 activity by phosphorylating Rictor, another component of mTORC2. Following mTORC1-dependent activation, S6K1 phosphorylates Rictor at Thr-1135. Phosphorylation of Rictor at Thr-1135 results in inhibition of Akt activity. S6K1 also inhibits Akt-mTORC1 activity by phosphorylating IRS-1 on Ser-302, which results in disruption of the interaction between IRS-1 and insulin receptor and subsequent inhibition of PI3K-mediated Akt activation. Inhibition of Akt activity, an upstream positive regulator of mTORC1, results in a reduction in mTORC1 activation.
Paper: Role of mTORC1-S6K1 signaling pathway in regulation of hematopoietic stem cell and acute myeloid leukemia. Joydeep Ghosh, et al. Exp Hematol. ;50:13-21. PMC5569945, F3
Pathway figure: Role of mTORC1-S6K1 signaling pathway in regulation of hematopoietic stem cell and acute myeloid leukemia
